Module: Glycolysis (Embden-Meyerhof pathway), glucose => pyruvate
KEGG module M00001
Class: Pathway modules > Carbohydrate metabolism > Central carbohydrate metabolism

Reaction steps
1) alpha-D-Glucose => alpha-D-Glucose 6-phosphate. ATP + alpha-D-Glucose <=> ADP + alpha-D-Glucose 6-phosphate (R01786, EC 2.7.1.1, 2.7.1.2); catalysed by hexokinase (HK, K00844), glucokinase (glk, K00845), glucokinase (GCK, K12407), glucokinase (glk, K25026). Genes: human HK1, HK2, HK3, HKDC1, GCK; budding yeast GLK1, EMI2, HXK1, HXK2, NGK1; Arabidopsis HXK3, HKL1, HXK2, ATHXK4, HXK1, HKL3; E. coli glk. Alternatively: Polyphosphate + alpha-D-Glucose <=> Polyphosphate + alpha-D-Glucose 6-phosphate (R02189, EC 2.7.1.63); catalysed by polyphosphate glucokinase (ppgK, K00886). Alternatively: alpha-D-Glucose + ADP <=> alpha-D-Glucose 6-phosphate + AMP (R09085, EC 2.7.1.147); catalysed by ADP-dependent phosphofructokinase/glucokinase (pfkC, K00918), ADP-dependent glucokinase (ADPGK, K08074). Genes: human ADPGK.
2) alpha-D-Glucose 6-phosphate => D-Fructose 6-phosphate. alpha-D-Glucose 6-phosphate <=> D-Fructose 6-phosphate (R13199, EC 5.3.1.9); catalysed by glucose-6-phosphate isomerase (GPI, pgi, K01810), glucose-6-phosphate isomerase, archaeal (pgi1, K06859), transaldolase / glucose-6-phosphate isomerase (tal-pgi, K13810), glucose/mannose-6-phosphate isomerase (pgi-pmi, K15916). Genes: human GPI; budding yeast PGI1; Arabidopsis PGI1, AT5G42740; E. coli pgi.
3) D-Fructose 6-phosphate => D-Fructose 1,6-bisphosphate. ATP + D-Fructose 6-phosphate <=> ADP + D-Fructose 1,6-bisphosphate (R00756, EC 2.7.1.11); catalysed by 6-phosphofructokinase 1 (pfkA, PFK, K00850), 6-phosphofructokinase 2 (pfkB, K16370), ATP-dependent phosphofructokinase / diphosphate-dependent phosphofructokinase (pfk, pfp, K21071), 6-phosphofructokinase (PFK9, K24182). Genes: human PFKL, PFKM, PFKP; budding yeast PFK1, PFK2; Arabidopsis PFK5, PFK3, PFK1, PFK6, PFK2, PFK7, PFK4; E. coli pfkA, pfkB. Alternatively: ADP + D-Fructose 6-phosphate <=> AMP + D-Fructose 1,6-bisphosphate (R05805, EC 2.7.1.146); catalysed by ADP-dependent phosphofructokinase/glucokinase (pfkC, K00918).
4) D-Fructose 1,6-bisphosphate => Glycerone phosphate + D-Glyceraldehyde 3-phosphate. D-Fructose 1,6-bisphosphate <=> Glycerone phosphate + D-Glyceraldehyde 3-phosphate (R01068, EC 4.1.2.13); catalysed by fructose-bisphosphate aldolase, class I (ALDO, K01623), fructose-bisphosphate aldolase, class II (FBA, fbaA, K01624), fructose-bisphosphate aldolase, class I (fbaB, K11645), fructose-bisphosphate aldolase / 6-deoxy-5-ketofructose 1-phosphate synthase (K16305), fructose-bisphosphate aldolase / 2-amino-3,7-dideoxy-D-threo-hept-6-ulosonate synthase (K16306). Genes: human ALDOA, ALDOB, ALDOC; budding yeast FBA1; Arabidopsis PDE345, FBA1, FBA6, FBA8, FBA7, FBA5, FBA2, FBA4; E. coli fbaA, fbaB.
5) Glycerone phosphate => D-Glyceraldehyde 3-phosphate. D-Glyceraldehyde 3-phosphate <=> Glycerone phosphate (R01015, EC 5.3.1.1); catalysed by triosephosphate isomerase (TIM) (TPI, tpiA, K01803). Genes: human TPI1; budding yeast TPI1; Arabidopsis TIM, TPI; E. coli tpiA.
6) D-Glyceraldehyde 3-phosphate => 3-Phospho-D-glyceroyl phosphate. D-Glyceraldehyde 3-phosphate + Orthophosphate + NAD+ <=> 3-Phospho-D-glyceroyl phosphate + NADH + H+ (R01061, EC 1.2.1.12, 1.2.1.59); catalysed by glyceraldehyde 3-phosphate dehydrogenase (phosphorylating) (GAPDH, gapA, K00134), glyceraldehyde-3-phosphate dehydrogenase (NAD(P)+) (phosphorylating) (gap2, gapB, K00150). Genes: human GAPDH; budding yeast TDH3, TDH1, TDH2; Arabidopsis GAPC2, GAPCP-2, GAPCP-1, GAPC1; E. coli gapA. Alternatively: D-Glyceraldehyde 3-phosphate + Orthophosphate + NADP+ <=> 3-Phospho-D-glyceroyl phosphate + NADPH + H+ (R01063, EC 1.2.1.13, 1.2.1.59); catalysed by glyceraldehyde-3-phosphate dehydrogenase (NAD(P)+) (phosphorylating) (gap2, gapB, K00150).
7) 3-Phospho-D-glyceroyl phosphate => 3-Phospho-D-glycerate. ATP + 3-Phospho-D-glycerate <=> ADP + 3-Phospho-D-glyceroyl phosphate (R01512, EC 2.7.2.3); catalysed by phosphoglycerate kinase (PGK, pgk, K00927). Genes: human PGK1, PGK2; budding yeast PGK1; Arabidopsis AT1G56190, PGK, PGK1; E. coli pgk.
Alternative to steps 6-7: D-Glyceraldehyde 3-phosphate => 3-Phospho-D-glycerate. D-Glyceraldehyde 3-phosphate + H2O + 2 Oxidized ferredoxin <=> 3-Phospho-D-glycerate + 2 H+ + 2 Reduced ferredoxin (R07159, EC 1.2.7.6); catalysed by glyceraldehyde-3-phosphate dehydrogenase (ferredoxin) (gapor, K11389).
8) 3-Phospho-D-glycerate => 2-Phospho-D-glycerate. 2-Phospho-D-glycerate <=> 3-Phospho-D-glycerate (R01518, EC 5.4.2.11, 5.4.2.12); catalysed by 2,3-bisphosphoglycerate-dependent phosphoglycerate mutase (PGAM, gpmA, K01834), 2,3-bisphosphoglycerate-independent phosphoglycerate mutase (gpmI, K15633), 2,3-bisphosphoglycerate-dependent phosphoglycerate mutase (gpmB, K15634), 2,3-bisphosphoglycerate-independent phosphoglycerate mutase (apgM, K15635). Genes: human PGAM4, PGAM1, PGAM2; budding yeast GPM2, GPM1, GPM3; Arabidopsis AT1G22170, PGM, iPGAM1, iPGAM2, AT3G50520; E. coli gpmA, gpmM, ytjC.
9) 2-Phospho-D-glycerate => Phosphoenolpyruvate. 2-Phospho-D-glycerate <=> Phosphoenolpyruvate + H2O (R00658, EC 4.2.1.11); catalysed by enolase 1/2/3 (ENO1_2_3, eno, K01689), enolase 4 (ENO4, K27394). Genes: human ENO1, ENO2, ENO3, ENO4; budding yeast ENO1, ENO2, ERR3, ERR1, ERR2; Arabidopsis ENO1, ENOC, LOS2; E. coli eno.
10) Phosphoenolpyruvate => Pyruvate. ATP + Pyruvate <=> ADP + Phosphoenolpyruvate (R00200, EC 2.7.1.40); catalysed by pyruvate kinase (PK, pyk, K00873), pyruvate kinase isozymes R/L (PKLR, K12406). Genes: human PKM, PKLR; budding yeast CDC19, PYK2; Arabidopsis PKp3, AT2G36580, AT3G04050, PKP-ALPHA, AT3G25960, AT3G49160, AT3G52990, AT3G55650, AT3G55810, AT4G26390, AT5G08570, PKP-BETA1, AT5G56350, AT5G63680; E. coli pykF, pykA.

Required orthologs, block by block
1) hexokinase (HK, K00844) or glucokinase (GCK, K12407) or glucokinase (glk, K00845) or glucokinase (glk, K25026) or polyphosphate glucokinase (ppgK, K00886) or ADP-dependent glucokinase (ADPGK, K08074) or ADP-dependent phosphofructokinase/glucokinase (pfkC, K00918)
2) glucose-6-phosphate isomerase (GPI, pgi, K01810) or glucose-6-phosphate isomerase, archaeal (pgi1, K06859) or transaldolase / glucose-6-phosphate isomerase (tal-pgi, K13810) or glucose/mannose-6-phosphate isomerase (pgi-pmi, K15916)
3) 6-phosphofructokinase 1 (pfkA, PFK, K00850) or 6-phosphofructokinase 2 (pfkB, K16370) or ATP-dependent phosphofructokinase / diphosphate-dependent phosphofructokinase (pfk, pfp, K21071) or 6-phosphofructokinase (PFK9, K24182) or ADP-dependent phosphofructokinase/glucokinase (pfkC, K00918)
4) fructose-bisphosphate aldolase, class I (ALDO, K01623) or fructose-bisphosphate aldolase, class II (FBA, fbaA, K01624) or fructose-bisphosphate aldolase, class I (fbaB, K11645) or fructose-bisphosphate aldolase / 6-deoxy-5-ketofructose 1-phosphate synthase (K16305) or fructose-bisphosphate aldolase / 2-amino-3,7-dideoxy-D-threo-hept-6-ulosonate synthase (K16306)
5) triosephosphate isomerase (TIM) (TPI, tpiA, K01803)
6) [glyceraldehyde 3-phosphate dehydrogenase (phosphorylating) (GAPDH, gapA, K00134) or glyceraldehyde-3-phosphate dehydrogenase (NAD(P)+) (phosphorylating) (gap2, gapB, K00150)], then [phosphoglycerate kinase (PGK, pgk, K00927) or glyceraldehyde-3-phosphate dehydrogenase (ferredoxin) (gapor, K11389)]
7) 2,3-bisphosphoglycerate-dependent phosphoglycerate mutase (PGAM, gpmA, K01834) or 2,3-bisphosphoglycerate-independent phosphoglycerate mutase (gpmI, K15633) or 2,3-bisphosphoglycerate-dependent phosphoglycerate mutase (gpmB, K15634) or 2,3-bisphosphoglycerate-independent phosphoglycerate mutase (apgM, K15635)
8) enolase 1/2/3 (ENO1_2_3, eno, K01689) or enolase 4 (ENO4, K27394)
9) pyruvate kinase (PK, pyk, K00873) or pyruvate kinase isozymes R/L (PKLR, K12406)

Logical definition
(K00844,K12407,K00845,K25026,K00886,K08074,K00918) (K01810,K06859,K13810,K15916) (K00850,K16370,K21071,K24182,K00918) (K01623,K01624,K11645,K16305,K16306) K01803 ((K00134,K00150) K00927,K11389) (K01834,K15633,K15634,K15635) (K01689,K27394) (K00873,K12406)

Organisms with the complete set
6904 genomes: Bacteria 5577, Animals 777, Fungi 198, Plants 175, Archaea 123, Protists 54
Including Homo sapiens (human), Mus musculus (house mouse), Drosophila melanogaster (fruit fly), Caenorhabditis elegans (nematode), Saccharomyces cerevisiae (budding yeast), Arabidopsis thaliana (thale cress), Escherichia coli K-12 MG1655, Bacillus subtilis subsp. subtilis 168

Pathways
Glycolysis / Gluconeogenesis (map00010)
Metabolic pathways (map01100)
Carbon metabolism (map01200)
